6-methoxy, 4',5,6,7-tetrahydroxyisoflavone (cpd28835) in ModelSEED biochemistry

formula C16H12O6, charge 0, mass 300.267

Formed in:
- S-Adenosyl-L-methionine + 4',5,6,7-tetrahydroxyisoflavone <=> S-Adenosyl-homocysteine + H+ + 6-methoxy, 4',5,6,7-tetrahydroxyisoflavone (rxn28817, EC 2.1.1.-)
Consumed in:
- 6-methoxy, 4',5,6,7-tetrahydroxyisoflavone <=> 3 H+ + Irilone (rxn28819)